N-(3-((5-cyano-6-methylpyridin-2-yl)oxy)-2,2,4,4-tetramethylcyclobutyl)imidazo(1,2-a)pyrimidine-3-carboxamide
Homo sapiens, Comparative Toxicogenomics Database, MeSH C569677

Effects on cell and tissue processes:
- N-(3-((5-cyano-6-methylpyridin-2-yl)oxy)-2,2,4,4-tetramethylcyclobutyl)imidazo(1,2-a)pyrimidine-3-carboxamide results in decreased cell population proliferation, in Prostate, Cell Line, Tumor (PMID 21936524)
